Relations of Homo sapiens CHUK in Comparative Toxicogenomics Database, through Pathway Commons
Gene-to-gene relations here were derived automatically, often by joining two papers through a shared chemical. They need not mean that one gene acts on the other.

CHUK changes the state of CREBBP [PMID 17434128, 33097607]; EP300 [PMID 33097607]; NFKB1 [PMID 7739562, 7878466, 8601309, 9135156, 9150141, 9252186 and 40 more]; RELA [PMID 7739562, 7878466, 8601309, 9135156, 9150141, 9252186 and 199 more]; TP53 [PMID 33097607].
CHUK has its expression controlled by FN1; TNF; TNFSF10 [PMID 16450389].
CHUK has its state changed by AKT1 [PMID 10485710, 12048203, 15483224, 15538382, 18515365, 18794113 and 6 more]; AQP7 [PMID 11972053, 33097607]; AQP9 [PMID 11972053, 19341753, 33097607]; AS3MT [PMID 28537708, 33097607]; CREBBP [PMID 33097607]; CTSL [PMID 23968587, 33097607]; EP300 [PMID 33097607]; GSTO1 [PMID 16930657, 33097607]; HNRNPD [PMID 21135123]; IL1B; LCN2 [PMID 24570342]; NOX1 [PMID 20715105]; PNP [PMID 12928150, 19248796, 33097607]; SLCO1B1 [PMID 16479312, 33097607]; TNF [PMID 9430227, 10795740, 10958661, 11429546, 11461927, 15218148 and 2 more].
CHUK is affected by (+)-artemisinin [PMID 18463201]; 1'-acetoxychavicol acetate [PMID 15905586]; 1,2,5,6,9,10-hexabromocyclododecane [PMID 24960055]; 15-deoxy-delta(12,14)-prostaglandin J2 [PMID 15498850]; 17beta-estradiol [PMID 17823450, 21984479, 22574217, 23094148, 26220752, 31614463]; 2,3,7,8-tetrachlorodibenzodioxine [PMID 20511231]; 2-deoxy-D-glucose [PMID 27931795]; 3,3'-diindolylmethane [PMID 22290291]; Arsenic Trioxide [PMID 22384180, 23949314, 31307525]; Berbamine [PMID 19960011]; CGP 52608 [PMID 28238834]; Chitosamine [PMID 20113495]; Delta(9)-tetrahydrocannabinol [PMID 29691375]; Destruxin B [PMID 22465936]; Evodiamine [PMID 15710601]; FREE Fe [PMID 33285147]; Gingerenone A [PMID 28513976]; Glucosamine [PMID 20113495]; Honokiol [PMID 36470525]; Iron [PMID 33285147]; LY294002 [PMID 18789402, 20386985]; N-acetyl-L-cysteine [PMID 17395010]; N-benzyloxycarbonyl-L-leucyl-L-leucyl-L-leucinal [PMID 24085292]; Piplartine [PMID 31518571]; Resveratrol [PMID 15489888, 23557933, 24289642, 24962570, 25692777].
CHUK is affected by Silver [PMID 22342292]; Tylophorine [PMID 19284764]; Xanthorrhizol [PMID 34664399]; Y-27632 [PMID 17322126]; Zinc deficiency [PMID 21035309]; [6]-Shogaol [PMID 23899529]; acetylsalicylic acid [PMID 15489888]; acrylamide [PMID 28959563, 32763439]; alpinumisoflavone [PMID 23850732]; aristolochic acid A [PMID 33212167]; arsenite(3-) [PMID 10967126, 30177839, 33053406, 33097607]; astragaloside IV [PMID 33285147]; atrazine [PMID 22378314]; auranofin [PMID 10820281]; benzo[a]pyrene [PMID 24289642]; beta-D-glucosamine 6-sulfate [PMID 21877189]; bortezomib [PMID 20471514, 24085292]; cadmium selenide [PMID 22342292]; cannabidiol [PMID 30096889, 31801206]; celecoxib [PMID 15489888]; chloroquine [PMID 26116531]; chromium(6+) [PMID 25448439]; cisplatin [PMID 27514524]; crocidolite asbestos [PMID 17322126]; curcumin [PMID 15129424, 15489888, 16023083, 16219905].
CHUK is affected by cyclosporin A [PMID 25562108]; deferiprone [PMID 33285147]; deguelin [PMID 33512557]; deoxynivalenol [PMID 20633634]; dexamethasone [PMID 15489888]; diclofenac [PMID 15489888]; disodium selenite [PMID 36113632]; doxorubicin [PMID 18463201, 19746155, 29803840, 30588110]; etoposide [PMID 30177839]; fullerene [PMID 22342292]; fulvestrant [PMID 26220752]; gallic acid [PMID 21420233, 22387266]; geldanamycin [PMID 15930313]; graphene oxide [PMID 30239936]; hydroquinone [PMID 23288922]; ibuprofen [PMID 10602496, 15489888]; indole-3-methanol [PMID 15811958]; ivermectin [PMID 32959892]; kaempferol [PMID 17184768]; lipopolysaccharide [PMID 10820281, 11739238, 15466358, 18789402, 20715105, 21048310 and 8 more]; luteolin [PMID 25448439]; mangiferin [PMID 21420233]; masoprocol [PMID 17395008]; melittin [PMID 17067557]; melphalan [PMID 19934314].
CHUK is affected by metformin [PMID 32589349]; mevalonic acid [PMID 17322126]; niclosamide [PMID 26116531]; nicotinamide [PMID 24962570]; nitroprusside [PMID 17067557]; oleanolic acid [PMID 32894642]; omacetaxine mepesuccinate [PMID 31307525]; oxybenzone [PMID 36581016]; parthenolide [PMID 18463201]; phenylbutazone [PMID 15489888]; phorbol 13-acetate 12-myristate [PMID 15498850, 16474181, 21035309, 23899529, 26220752, 31351099]; pioglitazone [PMID 32589349]; polychlorobiphenyl [PMID 24960055]; polysaccharide [PMID 15894585]; pyrrolidine dithiocarbamate [PMID 11739238]; quercetin [PMID 17184768, 20386985, 21632981, 22452660, 23727915, 27514524]; resiquimod; rocaglamide [PMID 31433962]; rotenone [PMID 17395008, 33512557]; simvastatin [PMID 18463201]; sodium arsenite [PMID 11835400, 19616567, 24570342, 29528074, 31233874]; sulindac [PMID 15489888]; sunitinib [PMID 31533062]; tamoxifen [PMID 15489888]; thiopental [PMID 12883408].
CHUK is affected by thymoquinone [PMID 24289642]; titanium dioxide [PMID 22342292]; triptonide [PMID 31866380]; valproic acid [PMID 23179753, 29154799, 37505509]; vorinostat [PMID 16377638, 16450389, 17681667]; zerumbone [PMID 16007145].
CHUK is in a complex with CREBBP [PMID 11971985]; EP300; HSP90AB1 [PMID 14743216]; IL6; RORA.